Pathway figure: Cell death induced by Rb and TSC2 inactivation
Paper: Targeting Rb inactivation in cancers by synthetic lethality. Gabriel M Gordon, et al. Am J Cancer Res. 2011;1(6):773-786. PMC3147291, F4

Caption: A model for cell death induced by Rb and TSC2 inactivation. Rb-deficient cancer cells are sensitive to death in part due to impairments in the responses to various forms of stress, including the accumulation of ROS and misfolded protein. These cells therefore are particularly sensitive to deregulation of TORC1 activity, which is an inherently energy-intensive and stress-inducing signaling pathway. Because the TSC proteins play a central role in mediating TORC1 inhibition by various signaling cues, their inactivation can cause catastrophic metabolic deregulation in the absence of compensatory stress responses.
